NadQ regulon
Delftia acidovorans SPH-1, RegPrecise 3

Biological process: NAD biosynthesis
Regulator family: NadQ
Regulator locus tag: Daci_1540
Regulog: NadQ - Comamonadaceae
Regulator type: Transcription factor
Regulation mode: repressor
Size: 4 genes in 2 operons
Method: comparative genomics reconstruction; positions are relative to the first gene's start codon

Regulated operons:
- nadC-Daci_1542. Sites: TTATGCTCGTATCTAGCATAA at -81 (score 5.5); ATATACTCAAAATGAGCATTA at -11 (score 6.2). Genes: nadC (Daci_1541): Quinolinate phosphoribosyltransferase [decarboxylating] (EC 2.4.2.19); Daci_1542: Uncharacterized protein UPF0065.
- nadA-nadB. Site: TAATACTCAAATTGAGCATAT at -67 (score 6.2). Genes: nadA (Daci_2150): Quinolinate synthetase (EC 4.1.99.-); nadB (Daci_2149): L-aspartate oxidase (EC 1.4.3.16).
